Reaction: a 3-vinylbacteriochlorophyllide d + H2O = a bacteriochlorophyllide d
Mass and charge balanced.
Compounds:
- a 3-vinylbacteriochlorophyllide d (MNXM726000; chebi:90968), C31H25MgN4O3*2, charge -1, SMILES [*]CC1=C(C)C2=[N+]3C1=CC1=C([*])C4=C5C(=C6[C@@H](CCC(=O)[O-])[C@H](C)C7=[N+]6[Mg-2]3(N3C(=C7)C(C)=C(C=C)C3=C2)N15)CC4=O
- H2O (WATER; mnx:WATER), H2O, charge 0, SMILES [H]O[H]
- a bacteriochlorophyllide d (MNXM740728; chebi:90955), C31H27MgN4O4*2, charge -1, SMILES [*]CC1=C(C)C2=[N+]3C1=CC1=C([*])C4=C5C(=C6[C@@H](CCC(=O)[O-])[C@H](C)C7=[N+]6[Mg-2]3(N3C(=C7)C(C)=C(C(C)O)C3=C2)N15)CC4=O

The same reaction in each source database:
- Rhea: a bacteriochlorophyllide d = a 3-vinylbacteriochlorophyllide d + H2O

Names: 3-vinylbacteriochlorophyllide d 3(1)-hydratase
EC numbers: 4.2.1.169 (3-vinylbacteriochlorophyllide d 3(1)-hydratase)
Source identifiers: Rhea 49188
MetaNetX MNXR169339
